Organism: Helicobacter pylori (strain J99 / ATCC 700824) (Campylobacter pylori J99)

Member: Fructose-1,6-bisphosphatase class 1, gene fbp (jhp_1440), UniProt Q9ZJ74, EC 3.1.3.11
  beta-D-fructose 1,6-bisphosphate + H2O = beta-D-fructose 6-phosphate + phosphate [RHEA:11064]
  Cofactors: Mg(2+)
  Location: Cytoplasm
  Evidence for the pathway: by sequence model
Member: Glucose-6-phosphate isomerase, gene pgi (jhp_1093), UniProt Q9ZK49, EC 5.3.1.9
  alpha-D-glucose 6-phosphate = beta-D-fructose 6-phosphate [RHEA:11816]
  Location: Cytoplasm
  Function: Catalyzes the reversible isomerization of glucose-6-phosphate to fructose-6-phosphate.
  Evidence for the pathway: by sequence model
Member: Phosphoenolpyruvate synthase, gene ppsA (jhp_0111), UniProt Q9ZMV4, EC 2.7.9.2
  pyruvate + ATP + H2O = phosphoenolpyruvate + AMP + phosphate + 2 H(+) [RHEA:11364]
  Cofactors: Mg(2+)
Member: L-serine dehydratase, gene sdaA (jhp_0120), UniProt Q9ZMU7, EC 4.3.1.17
  L-serine = pyruvate + NH4(+) [RHEA:19169]
  Cofactors: [4Fe-4S] cluster
Member: Triosephosphate isomerase, gene tpiA (jhp_0180), UniProt Q9ZMN8, EC 5.3.1.1
  D-glyceraldehyde 3-phosphate = dihydroxyacetone phosphate [RHEA:18585]
  Location: Cytoplasm
  Function: Involved in the gluconeogenesis. Catalyzes stereospecifically the conversion of dihydroxyacetone phosphate (DHAP) to D-glyceraldehyde-3-phosphate (G3P).
  Evidence for the pathway: by sequence model

Pathway: gluconeogenesis (carbohydrate biosynthesis) in Helicobacter pylori (strain J99 / ATCC 700824) (Campylobacter pylori J99).
